Reactions and enzymes of one metabolic pathway
- mannosyl-oligosaccharide glucosidase (EC 3.2.1.106) [Homo sapiens MOGS; Mus musculus Mogs; Saccharomyces cerevisiae S288C CWH41; Arabidopsis thaliana GCS1]: Glc3Man9GlcNAc2-[protein] + H2O = Glc2Man9GlcNAc2-[protein] + beta-D-glucopyranose
   note: natural substrates, protein
   ids: MetaCyc 3.2.1.106-RXN; BRENDA BR19204
- mannosyl-oligosaccharide alpha-1,3-glucosidase (EC 3.2.1.207) [Homo sapiens GANAB; Mus musculus Ganab; Saccharomyces cerevisiae S288C ROT2]: GlcMan9(GlcNAc)2-[protein] + H2O = Man9GlcNAc2-[protein]  (isomer 9A1,2,3B1,2,3) + D-glucopyranose
   note: natural substrates, generic, protein
   ids: MetaCyc RXN-18908
- mannosyl-oligosaccharide alpha-1,3-glucosidase (EC 3.2.1.207) [Homo sapiens GANAB; Mus musculus Ganab; Saccharomyces cerevisiae S288C ROT2]: Glc2Man9GlcNAc2-[protein] + H2O = GlcMan9GlcNAc2-[protein] + beta-D-glucopyranose
   note: natural substrates, protein
   ids: MetaCyc RXN-18907; BRENDA BR52370
- endoplasmic reticulum Man9GlcNAc2 1,2-alpha-mannosidase (EC 3.2.1.209) [Saccharomyces cerevisiae S288C MNS1; Arabidopsis thaliana MNS1, MNS3]: Man9GlcNAc2-[protein]  (isomer 9A1,2,3B1,2,3) + H2O = Man8(GlcNAc)2-[protein] (isomer 8A1,2,3B1,3) + D-mannopyranose
   note: natural substrates, generic, protein
   ids: MetaCyc RXN-18909
Gene names in square brackets are Swiss-Prot proteins with that EC number.

Pathway: protein N-glycosylation processing phase (endoplasmic reticulum, yeast) (MetaCyc pathway; reactions matched in BKMS-react)